Relations of Homo sapiens RBAK in Comparative Toxicogenomics Database, through Pathway Commons
Gene-to-gene relations here were derived automatically, often by joining two papers through a shared chemical. They need not mean that one gene acts on the other.

RBAK has its expression controlled by NOG [PMID 27188386].
RBAK is affected by 4-hydroxyphenyl retinamide [PMID 16570282]; Aroclor 1254 [PMID 16934159]; Resveratrol [PMID 23557933]; acrylamide [PMID 32763439]; aflatoxin M1 [PMID 30928695]; aristolochic acid A [PMID 33212167]; butanal [PMID 26079696]; copper(II) sulfate [PMID 19549813]; dicrotophos [PMID 28302478]; dorsomorphin [PMID 27188386]; doxorubicin [PMID 29803840]; formaldehyde [PMID 20655997]; geldanamycin [PMID 26705709]; mercury dichloride [PMID 27188386]; methylmercury chloride [PMID 26272509, 28001369]; naphthoquinone [PMID 23811387]; p-chloromercuribenzoic acid [PMID 27188386]; pentanal [PMID 26079696]; phenylmercury acetate [PMID 26272509, 27188386]; quercitrin [PMID 25193878]; sunitinib [PMID 31533062]; thimerosal [PMID 27188386]; trichostatin A [PMID 24935251, 26272509, 27188386]; valproic acid [PMID 23179753, 26272509, 27188386, 28001369]; vorinostat [PMID 27188386].